MNXR190725: atrazine chlorohydrolase

Reaction: hydroxyatrazine (MNXM1102007) + H(+) (MNXM1) + chloride (MNXM735978) = atrazine (MNXM1102177) + H2O (WATER)
Mass and charge balanced.
Compounds:
- hydroxyatrazine (MNXM1102007; chebi:18316), C8H15N5O, charge 0, SMILES CCNC1=NC(O)=NC(NC(C)C)=N1
- H(+) (MNXM1; mnx:PROTON), H, charge 1, SMILES [H+]
- chloride (MNXM735978; chebi:17996), Cl, charge -1, SMILES [Cl-]
- atrazine (MNXM1102177; chebi:15930), C8H14ClN5, charge 0, SMILES CCNC1=NC(Cl)=NC(NC(C)C)=N1
- H2O (WATER; mnx:WATER), H2O, charge 0, SMILES [H]O[H]
EC numbers: 3.8.1.8 (atrazine chlorohydrolase)

The same reaction in each source database:
- KEGG R05558 (atrazine chlorohydrolase): Atrazine + H2O <=> Hydroxyatrazine + Hydrochloric acid
- MetaCyc 3.8.1.8-RXN: atrazine + H2O => H+ + hydroxyatrazine + chloride
- Rhea 11312: atrazine + H2O = hydroxyatrazine + chloride + H(+)
- ModelSEED rxn06933 (Atrazine chlorohydrolase; AtzA; R05558; atrazine chlorohydrolase): H2O + Atrazine = H+ + Cl- + Hydroxyatrazine
